DEFA5: pathway-derived functional interactions
Reactome functional interaction network. Organism: Homo sapiens.

- DEFA5 is acted on by [catalysis] PRSS2, PRSS3.